A KEGG ortholog group

[Reactions catalysed]
- Acetyl-CoA + H2O + 3-Phosphonopyruvate <=> (R)-2-(Phosphonomethyl)malate + CoA (R11708)

[Pathways]
- Phosphonate and phosphinate metabolism (map00440)

[Functional classification]
- Enzymes > 2. Transferases > 2.3  Acyltransferases > 2.3.3  Acyl groups converted into alkyl groups on transfer > 2.3.3.19  this ortholog

Name of this ortholog: 2-phosphonomethylmalate synthase
KEGG ortholog K21934
Symbol: frbC
EC: 2.3.3.19

[Cross-references]
- COG: COG0119

[References]
- Eliot AC et al. Cloning, expression, and biochemical characterization of Streptomyces rubellomurinus genes required for biosynthesis of antimalarial compound FR900098. Chem Biol 15:765-70 (2008) doi:10.1016/j.chembiol.2008.07.010
